PR domain zinc finger protein 13
KEGG ortholog K24645
Symbol: PRDM13
EC: 2.1.1.-

Diseases:
  Pontocerebellar hypoplasia (H00897)
  Cerebellar dysfunction, impaired intellectual development, and hypogonadotropic hypogonadism (H02966)

Functional classification:
  KEGG Orthology (KO) > Brite Hierarchies > Protein families: genetic information processing > Transcription factors
  Transcription factors > Eukaryotic type > Zinc finger > Cys2His2 PRDM

Genes in model organisms:
  Homo sapiens (human): PRDM13
  Mus musculus (house mouse): Prdm13
  Drosophila melanogaster (fruit fly): 3L:6163127..>6164682 Prdm13
  Rattus norvegicus (rat): Prdm13
  Danio rerio (zebrafish): prdm13

References:
  Zhang L et al. Overexpression of PRDM13 inhibits glioma cells via Rho and GTP enzyme activation protein. Int J Mol Med 42:966-974 (2018) doi:10.3892/ijmm.2018.3679
